EC 1.5.1.46: agroclavine dehydrogenase

Class: Oxidoreductases (EC 1.-.-.-) > Acting on the CH-NH group of donors (EC 1.5.-.-) > With NAD(+) or NADP(+) as acceptor (EC 1.5.1.-)
Reaction catalysed:
- agroclavine + NADP(+) = didehydroagroclavine + NADPH + H(+)
Rhea reactions: agroclavine + NADP(+) = didehydroagroclavine + NADPH + H(+) (RHEA:34059)
Comments:
- The enzyme participates in the biosynthesis of ergotamine, an ergot alkaloid produced by some fungi of the Clavicipitaceae family.
- The reaction is catalyzed in the opposite direction to that shown.
- The substrate for the enzyme is an iminium intermediate that is formed spontaneously from chanoclavine-I aldehyde in the presence of glutathione.
Pathways recorded on its proteins:
- Alkaloid biosynthesis; ergot alkaloid biosynthesis (4)

Swiss-Prot proteins (4 in 4 organisms):
- Claviceps fusiformis (Ergot fungus): easG (A8C7S1)
- Claviceps purpurea (Ergot fungus) (Sphacelia segetum): easG (P0CT21)
- Claviceps purpurea (strain 20.1) (Ergot fungus) (Sphacelia segetum): easG (M1WEN5)
- Epichloe festucae var. lolii (Neotyphodium lolii) (Acremonium lolii): easG (A2TBU1)
